MNXR197178: 2-methylene-furan-3-one reductase

Reaction: 2-butyl-4-hydroxy-5-methyl-3(2H)-furanone + NADP(+) = H(+) + NADPH + (2E)-2-butylidene-4-hydroxy-5-methyl-3(2H)-furanone
Mass and charge balanced.
Compounds:
- 2-butyl-4-hydroxy-5-methyl-3(2H)-furanone (MNXM1368132; metacycM:CPD-10209), C9H14O3, charge 0, SMILES CCCCC1OC(C)=C(O)C1=O
- NADP(+) (MNXM5; chebi:58349), C21H25N7O17P3, charge -3, SMILES NC(=O)C1=CC=C[N+]([C@@H]2O[C@H](COP(=O)([O-])OP(=O)([O-])OC[C@H]3O[C@@H](N4C=NC5=C4N=CN=C5N)[C@H](OP(=O)([O-])[O-])[C@@H]3O)[C@@H](O)[C@H]2O)=C1
- H(+) (MNXM1; mnx:PROTON), H, charge 1, SMILES [H+]
- NADPH (MNXM738702; chebi:57783), C21H26N7O17P3, charge -4, SMILES NC(=O)C1=CN([C@@H]2O[C@H](COP(=O)([O-])OP(=O)([O-])OC[C@H]3O[C@@H](N4C=NC5=C4N=CN=C5N)[C@H](OP(=O)([O-])[O-])[C@@H]3O)[C@@H](O)[C@H]2O)C=CC1
- (2E)-2-butylidene-4-hydroxy-5-methyl-3(2H)-furanone (MNXM9402; metacycM:CPD-10208), C9H12O3, charge 0, SMILES CCC/C=C1/OC(C)=C(O)C1=O
EC numbers: 1.3.1.105 (2-methylene-furan-3-one reductase)

The same reaction in each source database:
- MetaCyc RXN-9565: 2-butyl-4-hydroxy-5-methyl-3(2H)-furanone + NADP+ <= (2E)-2-butylidene-4-hydroxy-5-methyl-3(2H)-furanone + NADPH + H+
